SIRT1 homotrimer
Homo sapiens, CORUM

SirT1 exists as a trimer and interacts with histone H1.

Functions: nucleus; protein deacetylation; heterochromatin formation
Cell line: HeLaS3 cells
Purification: molecular sieving
Reference: PMID 15469825

Subunits (1):
- SIRT1 (sirtuin 1): NAD-dependent protein deacetylase sirtuin-1; 3 copies
